SynGO synapse annotation of Apbb1
Organism: Rattus norvegicus
Type: Gene Ontology causal activity model
Rationale: Figure 5: "The adaptor protein Fe65 (APBB1) is present in Schaffer collaterals/CA1 dendritic spine hippocampal synapses where it colocalizes with P2X2 subunits. Immunogold localization of Fe65 using Fe65-32 (A-C) or Fe65-35 (D-G) antibodies. Gold particles were found both at the pre- and postsynaptic specialization of excitatory hippocampal synapses.". Experimental description: M&M: "Light and Electron Microscopy Four postnatal day 35 Sprague-Dawley rats were transcardially perfused. " antibody: "Polyclonal antibodies were raised in rabbits using the GST fusion protein containing amino acids 197-255 or amino acids 40-100 of Fe65 (antibodies Fe65-32 or -35, respectively)."

Annotated activities:
1. activity of Apbb1 [PMID 16330549]
   occurs in: postsynaptic density (part of Schaffer collateral - CA1 synapse) [PMID 16330549]

Gene products: Apbb1